Pathway figure: ZIP10 drives osteosarcoma proliferation and chemoresistance through ITGA10-mediated activation of the PI3K/AKT pathway
Paper: ZIP10 drives osteosarcoma proliferation and chemoresistance through ITGA10-mediated activation of the PI3K/AKT pathway. Hongyu Li, et al. J Exp Clin Cancer Res. 2021;40:340. PMC8549349, F7
Candidate Homo sapiens genes, from OCR of the figure and alias matching: ITGB1, TLN1, ITGA10

Caption: Proposed model of ZIP10 regulation of proliferation and chemoresistance in osteosarcoma. ZIP10 expression is elevated in OS, which might be a result of Zn deficiency and chemotherapy. ZIP10 increases Zn uptake and activates CREB and its binding to the ITGA10 promotor and thus promotes ITGA10 expression in OS cells. ITGA10 is an important membrane-anchored protein that confers OS cell proliferation and chemoresistance through activation of the PI3K/AKT signaling pathway. Targeting ZIP10 in OS might increase chemotherapy sensitization in OS
